MNXR178624: RXNQT-4380.c

Reaction: 1-hydroxyglucobrassicin = neoglucobrassicin
Not balanced or not checked.
Compounds:
- 1-hydroxyglucobrassicin (MNXM164039; metacycM:CPD-19470), C16H19N2O10S2, charge -1, SMILES O=S(=O)([O-])O/N=C(/CC1=CN(O)C2=C1C=CC=C2)S[C@@H]1O[C@H](CO)[C@@H](O)[C@H](O)[C@H]1O
- neoglucobrassicin (MNXM732209; metacycM:1-METHOXY-3-INDOLYLMETHYL-GLUCOSINOLATE), C17H21N2O10S2, charge -1, SMILES CON1C=C(C/C(=N/OS(=O)(=O)[O-])S[C@@H]2O[C@H](CO)[C@@H](O)[C@H](O)[C@H]2O)C2=C1C=CC=C2

The same reaction in each source database:
- ModelSEED rxn28965 (RXNQT-4380.c): 1-hydroxy-3-indolylmethyl glucosinolate = Neoglucobrassicin
